# MED23
Organism: Homo sapiens
Identifier: Q9ULK4
Protein name: Mediator of RNA polymerase II transcription subunit 23

Regulation collected from pathway and interaction resources:
1. FOXP3 (Forkhead box protein P3) regulates transcription of MED23 [HTRIdb; PMID 20554955]
2. HIF1A (Hypoxia-inducible factor 1-alpha) regulates transcription of MED23 [HTRIdb; PMID 19828020]
3. Binding partners, no direction known: CDK19 [HINT, SPIKE; PMID 32707033, 33961781, 17145710]; CDK8 [HINT, NetPath; PMID 20098423, 29568061, 32707033, 33961781, 17000779]; ELF3 [BioGRID, HINT, HPRD; PMID 12708845, 15025473, 23464919, 12242338]; FOXJ3 [HPRD, SPIKE; PMID 12421765, 17145710]; MED1 [HINT, NetPath; PMID 20098423, 33961781, 17000779]; MED10 [HINT, SPIKE; PMID 15175163, 24882805, 33961781, 35271311, 17145710]; MED12 [HINT, NetPath; PMID 30099503, 33961781, 17000779]; MED13 [HINT, HPRD, IntAct, SPIKE; PMID 33961781, 12421765, 17145710]; MED14 [HINT, IntAct, SPIKE; PMID 24882805, 25281560, 33958484, 33961781, 35271311, 36201575, 17145710]; MED16 [HINT, IntAct; PMID 24882805, 25281560, 33707221, 33958484, 33961781, 36201575]; MED19 [HINT, SPIKE; PMID 15175163, 21729782, 33961781, 35271311, 17145710]; MED25 [HINT, IntAct; PMID 24882805, 25281560, 25792360, 33707221, 33958484, 33961781, 36201575]; MED26 [HINT, SPIKE; PMID 15175163, 21729782, 33961781, 17145710]; MED29 [HINT, SPIKE; PMID 15175163, 33961781, 35271311, 17145710]; MED6 [HINT, NetPath; PMID 33961781, 35271311, 17000779]; MED9 [HINT, HPRD, SPIKE; PMID 15175163, 35271311, 14638676, 17145710]; PUM2 [HPRD, SPIKE; PMID 12421765, 17145710]; WDTC1 [HPRD, SPIKE; PMID 12421765, 17145710]

Intercellular roles and location: intracellular
NetPath pathways: Hedgehog